C1b-C1c:*-O1a:C1b+C1d-C1b+C1d
KEGG reaction class RC01223 (atom-type changes at the reaction centre, the different atoms and the matched atoms)

Substrate-product pairs:
Calcidiol / Secalciferol
Calcitriol / Calcitetrol
20alpha-Hydroxycholesterol / 20alpha,22beta-Dihydroxycholesterol

Reactions:
20alpha-Hydroxycholesterol + Oxygen + 2 Reduced adrenal ferredoxin + 2 H+ <=> 20alpha,22beta-Dihydroxycholesterol + H2O + 2 Oxidized adrenal ferredoxin (R04854)
Calcitriol + 2 Reduced adrenal ferredoxin + 2 H+ + Oxygen <=> Calcitetrol + 2 Oxidized adrenal ferredoxin + H2O (R09515)
Calcidiol + 2 Reduced adrenal ferredoxin + 2 H+ + Oxygen <=> Secalciferol + 2 Oxidized adrenal ferredoxin + H2O (R09516)

Pathways:
Steroid biosynthesis (rn00100)
Steroid hormone biosynthesis (rn00140)
Metabolic pathways (rn01100)

Orthologs:
cholesterol monooxygenase (side-chain-cleaving) [EC:1.14.15.6] (K00498)
vitamin D3 24-hydroxylase [EC:1.14.15.16] (K07436)
